Candidate Homo sapiens genes, from OCR of the figure and alias matching: PPEF1, SHCBP1L, PHOSPHO1, AZGP1, ODF2, HDAC1, TSSK6, PAPOLB, GGN, KLHL10, PRM1, DNAJB7
Candidate Mus musculus genes, from OCR of the figure and alias matching: Ppef1, Shcbp1l, Phospho1, Azgp1, Odf2, Hdac1, Tssk6, Papolb, Ggn, Klhl10, Prm1, Dnajb7

Caption: Only probe-sets displaying a fold change >1.5 and a p-value <0.01 were considered.
Paper: Role of Dicer1-Dependent Factors in the Paracrine Regulation of Epididymal Gene Expression. Olivia Jerczynski, et al. PLoS One. 2016;11(10):e0163876. PMC5047620, F6
Pathway figure: Role of Dicer1-Dependent Factors in the Paracrine Regulation of Epididymal Gene Expression
